Pathway: phylloquinone biosynthesis
Organism: Nostoc sp. (strain PCC 7120 / SAG 25.82 / UTEX 2576)

Class: Cofactor biosynthesis

Member: 1,4-dihydroxy-2-naphthoyl-CoA hydrolase, gene alr2465, UniProt Q8YU89, EC 3.1.2.28
  1,4-dihydroxy-2-naphthoyl-CoA + H2O = 1,4-dihydroxy-2-naphthoate + CoA + H(+) [RHEA:26309]
  Function: Catalyzes the hydrolysis of 1,4-dihydroxy-2-naphthoyl-CoA (DHNA-CoA) to 1,4-dihydroxy-2-naphthoate (DHNA), a reaction involved in phylloquinone (vitamin K1) biosynthesis.
  Evidence for the pathway: by sequence model
Member: 2-succinyl-5-enolpyruvyl-6-hydroxy-3-cyclohexene-1-carboxylate synthase, gene menD (alr0312), UniProt Q8YZZ2, EC 2.2.1.9
  isochorismate + 2-oxoglutarate + H(+) = 5-enolpyruvoyl-6-hydroxy-2-succinyl-cyclohex-3-ene-1-carboxylate + CO2 [RHEA:25593]
  Cofactors: Mg(2+), Mn(2+), thiamine diphosphate
  Function: Catalyzes the thiamine diphosphate-dependent decarboxylation of 2-oxoglutarate and the subsequent addition of the resulting succinic semialdehyde-thiamine pyrophosphate anion to isochorismate to yield 2-succinyl-5-enolpyruvyl-6-hydroxy-3-cyclohexene-1-carboxylate (SEPHCHC).
  Evidence for the pathway: by sequence model
Member: 2-phytyl-1,4-naphtoquinone methyltransferase, gene menG (alr5252), UniProt Q8YLP4, EC 2.1.1.329
  demethylphylloquinol + S-adenosyl-L-methionine = phylloquinol + S-adenosyl-L-homocysteine + H(+) [RHEA:40551]
  Evidence for the pathway: by sequence model
